Tetrahydrofolate interconversion in Rippkaea orientalis (strain PCC 8801 / RF-1) (Cyanothece sp. (strain PCC 8801))

Class: One-carbon metabolism

Member: Bifunctional protein FolD, gene folD (PCC8801_1592), UniProt B7JVV5, EC 1.5.1.5, 3.5.4.9
  (6R)-5,10-methylene-5,6,7,8-tetrahydrofolate + NADP(+) = (6R)-5,10-methenyltetrahydrofolate + NADPH [RHEA:22812]
  (6R)-5,10-methenyltetrahydrofolate + H2O = (6R)-10-formyltetrahydrofolate + H(+) [RHEA:23700]
  Evidence for the pathway: by sequence model
Member: Serine hydroxymethyltransferase, gene glyA (PCC8801_0756), UniProt B7JYG9, EC 2.1.2.1
  (6R)-5,10-methylene-5,6,7,8-tetrahydrofolate + glycine + H2O = (6S)-5,6,7,8-tetrahydrofolate + L-serine [RHEA:15481]
  Cofactors: pyridoxal 5'-phosphate
  Location: Cytoplasm
  Evidence for the pathway: by sequence model
